Curated chemical-gene interactions, Comparative Toxicogenomics Database
Organism: Mus musculus

Interactions in context:
- the compound inhibits the reaction [ammonium trichloro(dioxoethylene-O,O'-)tellurate results in increased expression of FGF7 protein] (PMID 14656992)
- the compound inhibits the reaction [ammonium trichloro(dioxoethylene-O,O'-)tellurate results in increased phosphorylation of and results in increased activity of MAPK1 protein] (PMID 14656992)
- the compound inhibits the reaction [ammonium trichloro(dioxoethylene-O,O'-)tellurate results in increased phosphorylation of and results in increased activity of MAPK3 protein] (PMID 14656992)
- the compound inhibits the reaction [ammonium trichloro(dioxoethylene-O,O'-)tellurate results in increased phosphorylation of and results in increased activity of RAF1 protein] (PMID 14656992)

Compound: 2-(2-oxo-2-((3,7,11-trimethyl-2,6,10-dodecatrienyl)oxy)aminoethyl)phosphonic acid, (2,2-dimethyl-1-oxopropoxy)methyl ester sodium (MeSH C436083)
